One subsystem of OptFlux repository model iTZ479, a genome-scale metabolic model of Thermotoga maritima MSB8: 8 reactions and 7 genes.

1. Creatinine synthase
   Phosphocreatine → Creatinine + H+ + Phosphate  (cytoplasm)
   Genes: S_0001

2. Creatinine amidohydrolase, EC 3.5.2.10
   Creatinine + H2O → Creatine  (cytoplasm)
   Genes: TM_0413

3. glycerate kinase, EC 2.7.1.165, 2.7.1.31
   ATP + (R)-Glycerate → D-Glycerate 2-phosphate + ADP + H+  (cytoplasm)
   Genes: TM_1585

4. HCO3 equilibration reaction, EC 4.2.1.1
   CO2 + H2O ⇌ H+ + Bicarbonate  (cytoplasm)
   Genes: S_0001

5. methylglyoxal synthase, EC 4.2.3.3
   Dihydroxyacetone phosphate → Methylglyoxal + Phosphate  (cytoplasm)
   Genes: TM_1185

6. aldose reductase (methylglyoxal), EC 1.1.1, 1.1.1.-
   H+ + Methylglyoxal + NADPH → Acetol + NADP+  (cytoplasm)
   Genes: TM_0412

7. NADH peroxidase, EC 1.11.1.1
   H+ + Hydrogen peroxide + NADH → 2 H2O + NAD+  (cytoplasm)

8. NADH oxidase, EC 1.6.3.1, 1.6.3.3
   H+ + NADH + O2 → Hydrogen peroxide + NAD+  (cytoplasm)
   Genes: TM_1432 and TM_1433

Subsystem: Others